type III secretion regulatory protein HpaA
KEGG ortholog K18379
Symbol: hpaA

[Modules]
  Xanthomonas spp. pathogenicity signature, T3SS and effectors (M00660)

[Functional classification]
  KEGG Orthology (KO) > Brite Hierarchies > Protein families: signaling and cellular processes > Secretion system
  Secretion system > Type III secretion system > Type III secretion related proteins

[References]
  Lorenz C et al. HpaA from Xanthomonas is a regulator of type III secretion. Mol Microbiol 69:344-60 (2008) doi:10.1111/j.1365-2958.2008.06280.x
